One subsystem of Ankrah2021 - Genome scale metabolic model of Drosophila gut microbe Lactobacillus brevis (BioModels MODEL2002040005), a genome-scale metabolic model of Levilactobacillus brevis: 2 reactions and 2 genes.

1. Shikimate dehydrogenase, EC 1.1.1.25
   3-Dehydroshikimate + H+ + Nicotinamide adenine dinucleotide phosphate - reduced <-> Nicotinamide adenine dinucleotide phosphate + Shikimate  (cytoplasm)
   Genes: LbDm2_1471 or LbDm2_1471 or LbDm2_1471 or LbDm2_1471

2. 3-phosphoshikimate 1-carboxyvinyltransferase, EC 2.5.1.19
   Phosphoenolpyruvate + Shikimate 5-phosphate <-> 5-O-(1-Carboxyvinyl)-3-phosphoshikimate + Phosphate  (cytoplasm)
   Genes: LbDm2_2345

Subsystem: Chorismate biosynthesis